3-iodothyronamine + iodide + A + H(+) = 3,3'-diiodothyronamine + AH2
Rhea reaction RHEA:83827

Participants:
- 3-iodothyronamine [3-iodothyronamine(1+)]: CHEBI:231647; formula C14H15INO2, charge 1; SMILES [NH3+]CCc1ccc(Oc2ccc(O)cc2)c(I)c1
- iodide: CHEBI:16382; formula I, charge -1; SMILES [I-]
- A [hydrogen acceptor]: CHEBI:13193; formula R, charge 0; SMILES *
- H(+) [hydron]: CHEBI:15378; formula H, charge 1; SMILES [H+]
- 3,3'-diiodothyronamine [3,3'-diiodothyronamine(1+)]: CHEBI:233341; formula C14H14I2NO2, charge 1; SMILES [NH3+]CCc1ccc(Oc2ccc(O)c(I)c2)c(I)c1
- AH2 [hydrogen donor]: CHEBI:17499; formula H2R, charge 0; SMILES [H]*[H]
Reaction SMILES (left to right): [NH3+]CCC1=CC(I)=C(OC2=CC=C(O)C=C2)C=C1.[I-].*.[H+]>>[NH3+]CCC1=CC=C(OC2=CC(I)=C(O)C=C2)C(I)=C1.[H]*[H]
Status: approved, chemically balanced.
Cross-references: MetaCyc RXN-12047

Enzymes curated in Swiss-Prot (10 proteins, 10 organisms):
- Mus musculus (Mouse): Dio1, Type I iodothyronine deiodinase (Q61153; physiological direction right-to-left; experimental; PMID:18339710)
- Canis lupus familiaris (Dog) (Canis familiaris): DIO1, Type I iodothyronine deiodinase (P49894; physiological direction right-to-left; by similarity)
- Felis catus (Cat) (Felis silvestris catus): DIO1, Type I iodothyronine deiodinase (Q6V915; physiological direction right-to-left; by similarity)
- Gallus gallus (Chicken): DIO1, Type I iodothyronine deiodinase (O42411; physiological direction right-to-left; by similarity)
- Homo sapiens (Human): DIO1, Type I iodothyronine deiodinase (P49895; physiological direction right-to-left; by similarity)
- Oryctolagus cuniculus (Rabbit): DIO1, Type I iodothyronine deiodinase (A4GT88; physiological direction right-to-left; by similarity)
- Rattus norvegicus (Rat): Dio1, Type I iodothyronine deiodinase (P24389; physiological direction right-to-left; by similarity)
- Suncus murinus (Asian house shrew) (Musk shrew): DIO1, Type I iodothyronine deiodinase (Q95N00; physiological direction right-to-left; by similarity)
- Sus scrofa (Pig): DIO1, Type I iodothyronine deiodinase (Q6QN13; physiological direction right-to-left; by similarity)
- Xenopus laevis (African clawed frog): dio1, Type I iodothyronine deiodinase (Q2QEI3; physiological direction right-to-left; by similarity)

Literature: PMID:18339710
